MIS complex
Organism: Saccharomyces cerevisiae S288C
Complex Portal accession: CPX-3211
Also called: Mum2, Ime4, Slz1 complex; m6A methytransferase complex; MTC

The MIS complex is a methyltransferase which methylates adenosine at the N6 position to form N6-methyladenosine. mRNA methylation in Saccharomyces cerevisiae occurs only during meiosis. During meiosis, complete mRNA methylation requires MIS complex localization to the nucleolus in a Slz1-dependent manner. NDT80 also regulates Mum2 and Ime4 nucleolar localization during meiosis. Methylation of mRNA by this complex suppresses pseudohyphal development.

Properties: VIR1 appears to act as a scaffold for the rest of the complex

Gene Ontology: RNA N6-methyladenosine methyltransferase complex (GO:0036396); negative regulation of pseudohyphal growth (GO:2000221); mRNA (N6-adenosine)-methyltransferase activity (GO:0001734)

Components:
1. KAR4 (Karyogamy protein KAR4, UniProt P25583)
2. MUM2 (Protein MUM2, UniProt P38236)
3. SLZ1 (Sporulation-specific with a leucine zipper motif protein 1, UniProt P40167)
4. IME4 (N(6)-adenosine-methyltransferase IME4, UniProt P41833)
5. VIR1 (Protein virilizer, UniProt P53185)

Evidence: biological system reconstruction evidence based on inference from background scientific knowledge used in manual assertion (ECO:0005547)
References: PMID 24269006, PMID 22685417, PMID 36930734, PMID 37603553, PMID 37490041